Pathway: mRNA capping
Organism: Rice gall dwarf virus (RGDV)

Class: mRNA processing

Member: Putative mRNA-capping enzyme P5, UniProt Q1WNZ7, EC 2.7.7.50
  a 5'-end diphospho-ribonucleoside in mRNA + GTP + H(+) = a 5'-end (5'-triphosphoguanosine)-ribonucleoside in mRNA + diphosphate [RHEA:67012]
  Location: Virion. Host cytoplasm
